Regulon: NDT80 regulon
Organism: Candida albicans SC5314
Source: YEASTRACT+
Targets: 1129 genes: 881 with DNA binding evidence, 478 with expression evidence, 230 with both
Sign: positive means that the factor raises the gene's expression
Systematic name: C2_00140W_A
Product: transcription factor

ChIP (direct evidence; PMID 22002580). Strain SC5314. Condition: Control. Genes bound (2):
ADE2, YHB1

Chip-on-chip (direct evidence; PMID 22265407). Strain SC5314. Condition: Biofilm. Genes positively regulated (6):
ALS1, C1_01510W_A, EHT1, GRF10, HWP1, TPO4

mCherry - wt vs TF mutant (direct evidence; PMID 22265407). Strain SC5314. Condition: Biofilm. Genes positively regulated (1):
NDT80

ChIP (direct evidence; PMID 22265407). Strain SC5314. Condition: Biofilm. Genes bound (795):
AAF1, ACS2, ADAEC, ADE2, ADH2, AGA1, AGP2, AHR1, ALG11, ALG5, ALG6, ALK2, ALO1, ALS3, ALS4, ALS6, ALS7, ANB1, ANT1, AOX1, AOX2, APR1, AQY1, ARA1, ARD,
ARO3, ASN1, ATG9, ATO1, ATO2, ATO6, AXL1, AXL2, BCR1, BEM2, BMT1, BMT3, BMT7, BMT9, BRG1, BUD20, BUD5, BUL1, C1_00190C_A, C1_00210C_A, C1_00310W_A, C1_00410C_A, C1_00420W_A, C1_00790W_A, C1_00880W_A,
C1_01130W_A, GAC1, C1_01220C_A, C1_01360C_A, C1_01490W_A, C1_01510W_A, C1_01710W_A, C1_01950C_A, C1_02090C_A, C1_02100W_A, C1_02430C_A, C1_02730W_A, C1_02960C_A, C1_02970W_A, C1_03460C_A, C1_03870C_A, CIS308, C1_04470C_A, C1_04580C_A, C1_04590W_A, C1_04930C_A, C1_05150C_A, C1_05200C_A, C1_05520W_A, C1_05900W_A,
C1_05920W_A, C1_05930C_A, C1_05950C_A, C1_06150W_A, C1_06320W_A, C1_06350W_A, C1_06430C_A, C1_06540C_A, C1_06860W_A, C1_07040C_A, RTT102, C1_07090C_A, C1_07440W_A, C1_07640C_A, C1_07650W_A, C1_07990C_A, MNN47, C1_09240C_A, C1_09320C_A, C1_09330W_A, C1_09540W_A, C1_10140C_A, C1_10350C_A, C1_10410W_A, C1_10580C_A,
C1_10840C_A, C1_10850W_A, C1_11080W_A, C1_11200W_A, C1_11280W_A, C1_11670W_A, YSF3, C1_11690W_A, C1_12720C_A, C1_13250W_A, C1_13330C_A, C1_13770C_A, SMF13, ZMS1, C1_14080W_A, C2_00550W_A, C2_01310W_A, C2_01340W_A, C2_01450C_A, C2_01750C_A, C2_01760C_A, C2_01930C_A, C2_02050C_A, C2_02220C_A, C2_02260W_A,
C2_02390W_A, C2_02550C_A, C2_02570W_A, C2_02790C_A, C2_02800W_A, C2_03110W_A, C2_03530W_A, MNN42, C2_03700W_A, MNN41, C2_03950W_A, C2_04400W_A, C2_04620W_A, C2_05130W_A, C2_05410W_A, C2_05570C_A, C2_05580W_A, C2_05640W_A, C2_05750W_A, C2_05760C_A, C2_05770W_A, C2_05800C_A, C2_05810W_A, C2_05850C_A, C2_05860C_A,
C2_05870W_A, C2_06320W_A, SKY2, C2_06740W_A, C2_07410W_A, C2_07440C_A, C2_07770C_A, C2_08060W_A, C2_08100W_A, C2_08150W_A, C2_08320C_A, C2_08330W_A, IRF1, C2_08910C_A, C2_08920W_A, C2_09000C_A, C2_09420W_A, RHA1, C2_09810C_A, C2_09820W_A, C2_09880C_A, C2_10050W_A, ECS1, C2_10300C_A, C3_00210C_A,
C3_00310C_A, C3_00360W_A, C3_01020W_A, C3_01130C_A, C3_01140W_A, C3_01180C_A, C3_01310W_A, C3_01560W_A, C3_01850W_A, PAL1, C3_01900C_A, C3_02660W_A, BET5, C3_03370C_A, C3_03380W_A, C3_03460C_A, C3_03470W_A, C3_04190W_A, C3_04590W_A, C3_04730C_A, C3_04840C_A, C3_05160C_A, C3_05320W_A, C3_05380W_A, C3_05400C_A,
C3_05410W_A, C3_05440C_A, C3_05450C_A, C3_05460W_A, C3_05640W_A, C3_05990C_A, C3_06150W_A, C3_06490W_A, C3_06550C_A, C3_06830C_A, C3_06950W_A, C3_07070C_A, C3_07370W_A, C3_07550C_A, C4_00420C_A, C4_00680W_A, C4_00750C_A, C4_00950C_A, C4_01300W_A, C4_01340W_A, C4_01930C_A, C4_02720C_A, C4_02740W_A, C4_03000C_A, MGM1,
C4_03830W_A, C4_03950C_A, C4_03960W_A, C4_04010W_A, C4_04020C_A, C4_04190C_A, C4_04240C_A, C4_04250W_A, C4_04380C_A, C4_04390W_A, C4_04400C_A, SAK1, C4_04520W_A, C4_04660C_A, C4_05350W_A, C4_05730W_A, C4_05900C_A, C4_06420W_A, TCA17, C4_06470W_A, C4_06740C_A, C4_07170C_A, C5_00510W_A, UBC13, C5_01090C_A,
C5_01110W_A, C5_01470C_A, OPY1, SRG1, C5_02590C_A, C5_02640W_A, C5_02920W_A, C5_03430W_A, C5_03490C_A, C5_03510C_A, C5_03880C_A, CSU52, C5_03940C_A, C5_03950W_A, C5_04030W_A, C5_04050W_A, C5_04140W_A, C5_04260W_A, C5_04380C_A, C5_04390C_A, C5_04610W_A, C5_04690C_A, C5_04710W_A, C5_04850W_A, C5_04960W_A,
C5_05440C_A, C6_00290W_A, C6_00490W_A, C6_00800C_A, C6_00810C_A, C6_01360W_A, C6_01450C_A, C6_01550C_A, C6_01560W_A, C6_01590W_A, C6_02090C_A, CMI1, C6_02280W_A, C6_02330W_A, C6_02660C_A, C6_02680W_A, C6_02810C_A, C6_03360C_A, C6_03370W_A, C6_03600C_A, C6_04100W_A, C6_04140C_A, C6_04150W_A, C6_04190C_A, C6_04650W_A,
C7_00230W_A, C7_00240W_A, C7_00350C_A, C7_00420C_A, C7_00430W_A, C7_00630C_A, C7_00760C_A, C7_00770W_A, C7_00880C_A, C7_00920C_A, C7_01030C_A, C7_01050W_A, MSC3, C7_01430C_A, C7_01440W_A, C7_01680C_A, C7_01940C_A, C7_01950W_A, C7_02000C_A, C7_03140W_A, C7_03150W_A, C7_03160W_A, C7_03400C_A, C7_03460W_A, C7_03480W_A,
C7_03550C_A, C7_03560W_A, C7_03590C_A, C7_04210C_A, CAM1, CAN3, CAS5, CAT1, CAT2, CBF1, CBP1, CCC1, CCN1, CDC19, CDC50, CDC68, CDR1, CDR3, CDR4, CDS1, CEK1, CFL4, CFL5, CHK1, CHS3,
CHS4, CHT2, CIT1, CLB2, CLG1, CLN3, CNT, CPH2, CPP1, CRD2, CRP1, CRZ2, CR_00040C_A, CR_00280C_A, CR_00290W_A, CR_00310C_A, CR_01220W_A, CR_01260W_A, CR_01280C_A, CR_01440C_A, CR_01630C_A, ACU1, CR_02120C_A, FRK1, CR_02510W_A,
CR_02630C_A, CR_02930W_A, CR_03250C_A, CR_03260W_A, CR_03470W_A, CR_03480W_A, CR_03780C_A, CR_03930C_A, CR_03940W_A, CR_04110W_A, CR_04710W_A, CR_04820W_A, CR_06140W_A, CR_06450W_A, CR_07080W_A, CR_07540C_A, CR_07820W_A, CR_08420W_A, CR_08830W_A, CR_09390C_A, CR_09410W_A, CR_09460C_A, CR_09700W_A, CR_09840C_A, GNP2,
CR_10470C_A, CSA2, CSP37, CTF1, CTN1, CUP9, CWH8, CYC1, CYC3, CZF1, DAL1, DAL52, DAP2, DBF2, DBP3, DCK1, DEF1, DFI1, DFR1, DHH1, DIP5, DOT4, DPP1, DUO1, DYN1,
EAF6, ECE1, ECM15, ECM22, ECM33, ECM4, EFG1, EMC9, ENA21, ENO1, ENP2, ERG24, ERG6, FAA21, FAA4, FAD3, FAT1, FAV1, FAV2, FCR1, FCR3, FCY21, FCY23, FET31, FET34,
FGR15, FGR17, FGR37, FGR41, FGR42, FGR47, FLC1, FLC2, FLO8, FMO2, FRE10, FRP1, FRP3, FRP5, FTR1, FTR2, FYV5, GAC2, GAL1, GAL10, GAL102, GAL4, GAL7, GAP2, GAP4,
GAP6, GCN4, GCV2, GDH3, GDS1, GEF2, GIT1, GIT3, GLN3, GLT1, GLX3, GNP1, GPD2, GPH1, GPI1, GPI7, GPR1, GPT1, GPX2, GRP2, GRR1, GSC1, GSP1, GST2, GTT1,
GUT2, GYP8, GZF3, HAC1, HAP41, HAP43, HCM1, HGC1, HGT1, HGT10, HGT12, HGT18, HGT19, HGT2, HGT6, HGT7, HIP1, HIT1, HMS1, HOL2, HRQ2, HSE1, HSL1, HSM3, HSP70,
IAH1, ICL1, IDP2, IFA14, IFD3, IFE1, IFF6, IFF8, IFH1, IFM3, IHD1, INO2, IPL1, IPT1, ISW2, JEN1, JEN2, KEL1, KIP4, KIS2, KRE1, KTI11, KTR4, LDG3, LRG1,
LTE1, MAF1, MAL2, MDG1, MDJ2, MDM34, MDR1, MDS3, MED15, MEP2, MET10, MET13, MET28, MET6, MIG1, MIH1, MIR1, MIT1, MLS1, MNN1, MNN12, MNN14, MNN24, MNN26, MNN4,
MNN45, MNT2, MOH1, MP65, MRT4, MRV4, MRV5, MRV6, MRV8, MSB2, MSN4, MTM1, MYO2, NAG3, NAG4, NCE102, NDT80, NIT2, NRG1, OP4, OPI1, OPI3, OPT1, OPT2, OPT3,
OPT6, OPY2, OYE23, PDC11, PDE2, PDK2, PDX1, PET9, PEX3, PEX6, PFK26, PGA1, PGA13, PGA14, PGA16, PGA18, PGA26, PGA30, PGA31, PGA34, PGA37, PGA45, PGA49, PGA53, PGA54,
PGA56, PGA57, PGA59, PGA62, PGA7, PHM7, PHO100, PHO112, PHO113, PHO23, PHO4, PHO84, PHO87, PHO89, PHR1, PHR2, PIL1, PIR1, PLB3, PLC1, PMA1, PMT1, POL32, PPS1, PRN1,
PRP13, PTC8, PTH2, PTP3, PTR22, PUT1, PYC2, RAD32, RAD51, RAD57, RAS1, RAS2, RAX1, RAX2, RBE1, RBR3, RBT1, RBT4, RBT5, RCT1, RFG1, RFX2, RGD3, RGS2, RGT1,
RHB1, RHO1, RHR2, RME1, RMT2, RNH1, RNR21, RNR22, RNY11, ROA1, ROB1, ROD1, RPL12, RPS21, RPS8A, RRD1, RVS162, SAC7, SAM2, SAP10, SAP2, SAP7, SAP9, SBP1, SCH9,
SEF1, SEF2, SER33, SFL1, SFL2, SFP1, SFU1, SGA1, SGS1, SHA3, SIM1, SIR2, SIT1, SKN2, SLF1, KER1, SMM1, SNM1, SNO1, SNQ2, SOD3, SOK1, SPA2, SPE2, SPO75,
SRB1, SRB9, SRR1, SSN6, SSU81, STB3, STP1, STP2, STP4, STT4, SUI1, SUN41, SUR7, SWE1, TBP1, TCC1, TEC1, TEF2, TFA1, THI13, TOS1, TOS4, TPI1, TPK1, TRA1,
TRP5, TRY4, TRY5, TRY6, TYE7, UBI3, UEC1, UGA11, UME6, URA5, UTP20, VAC7, VMA13, VPS53, VRG4, VRP1, VTC3, VTC4, WH11, WOR1, WOR2, WOR3, WOR4, WSC1, WSC2,
WSC4, XOG1, XUT1, YHB1, YHB5, YNK1, YST1, YWP1, ZCF1, ZCF10, ZCF21, ZCF25, ZCF31, ZCF35, ZCF6, ZCF8, ZDS1, ZPR1, ZRT2, ZSF1

ChIP-seq (direct evidence; Nocedal 2017, PMID 28327289). Strain SC5314. Condition: YPD 30.C. Genes bound (217):
ACH1, ADH1, AGP2, ALO1, ARO3, ATO2, BRG1, BUL1, C1_01490W_A, C1_01620C_A, C1_01630W_A, C1_02100W_A, C1_02730W_A, C1_02970W_A, C1_03870C_A, C1_05160C_A, C1_05520W_A, C1_05950C_A, C1_07990C_A, C1_09320C_A, C1_09710C_A, C1_10280C_A, C1_12250C_A, C1_14060W_A, C1_14180W_A,
C2_00110W_A, C2_01750C_A, C2_02230C_A, C2_02790C_A, C2_03110W_A, MNN42, C2_03700W_A, MNN41, C2_05640W_A, C2_07630C_A, C2_08920W_A, C2_09880C_A, C2_10300C_A, C3_00360W_A, EIS1, C3_01020W_A, C3_01540W_A, C3_02750W_A, C3_04330C_A, C3_05320W_A, C3_05450C_A, C4_00950C_A, HQD2, C4_03460C_A, C4_04190C_A,
C4_05580C_A, C4_06420W_A, C5_01090C_A, C5_04390C_A, GPX31, C6_01450C_A, CMI1, C6_02330W_A, C6_03600C_A, C7_00230W_A, C7_00880C_A, C7_01510W_A, C7_03480W_A, CAN3, CAT2, CDR3, CFL4, CLN3, CRC1, CRP1, CR_00290W_A, CR_02800C_A, CR_03250C_A, VHT1, CR_03470W_A,
CR_03480W_A, CR_06140W_A, CR_07080W_A, CR_07540C_A, SLP3, CR_09390C_A, CR_09800C_A, CUP9, CYB2, CZF1, DCK1, DUR1,2, DUR3, ECM21, ECM22, ECM331, EFT2, EHT1, EMC9, ENO1, ERG6, FAA21, FAB1, FAR1, FAV2,
FCR3, FET31, FET99, FTH1, GAC2, GAL4, GCV3, GDH2, GDH3, GEF2, GIT2, GLN1, GLY1, GNP1, GRP2, GYP7, HAL9, HBR2, HGT12, HGT13, HGT17, HGT8, HMS1, HNM1, HOL2,
HSP30, HSP31, HSX11, HWP1, ICL1, IDP2, IFR2, IHD1, INO1, IPT1, JEN2, KRE1, LEU4, MAC1, MAL31, MCM1, MDG1, MDM34, MEP2, MET28, MIG1, MIT1, MLS1, MNN14, MRV2,
MSB2, NAG3, NDT80, NRG1, OLE1, OP4, OPT4, OPT7, OSH3, PDR16, PET9, PFY1, PGA53, PGA54, PGA55, PGA56, PHO100, PHO87, PHO89, PHR2, PIL1, PMA1, PST1, PTR22, PUT1,
QDR3, RAX2, RBP1, RBT1, RBT4, RDI1, REG1, RFG1, RHD3, RHR2, RNY11, RPN4, SFC1, SGS1, SHA3, SIT1, KER1, SLN1, SRR1, STP1, STP2, SUT1, TEF2, TNA1, TOS1,
TPO3, TPO4, TRY4, TRY6, TYE7, UCF1, UGA3, UME6, UPC2, VTC4, WH11, WOR2, WSC2, YHB1, ZCF25, ZCF8, ZRT2

RT-PCR - wt vs TF mutant (indirect evidence; PMID 15561818). Strain SC5314. Condition: Miconazole. Genes positively regulated (1):
CDR1

Microarray analysis - wt vs TF mutant (indirect evidence; PMID 20097739). Strain SC5314. Condition: Control. Genes negatively regulated (1):
CHT3

Western blot - wt vs TF mutant (indirect evidence; PMID 21980509). Strain SC5314. Condition: Control. Genes negatively regulated (1):
CDR2

RT-PCR - wt vs TF mutant (indirect evidence; PMID 22265407). Strain SC5314. Condition: Biofilm. Genes positively regulated (5):
BCR1, BRG1, ECM4, ROB1, TEC1

Proteomics - wt vs TF mutant (indirect evidence; PMID 25497969). Strain SC5314. Condition: Control 37oC. Genes positively regulated (10):
AHP1, C2_07630C_A, C3_01130C_A, C6_03320W_A, HSP21, RFA2, SNZ1, SOD1, SOU1, TRP99

RT-PCR - wt vs TF mutant (indirect evidence; PMID 28787458). Strain SC5314. Condition: YPD growth, 37.C, 5% CO2 during 24h. Genes positively regulated (3):
CIT1, IDH1, MDH1-1

RT-PCR - wt vs TF mutant (indirect evidence; PMID 28787458). Strain SN152. Condition: YPD agar at 37.C in 5% CO2. Genes positively regulated (3):
CIT1, IDH1, MDH1-1

RT-PCR - wt vs TF mutant (indirect evidence; PMID 28793308). Strain SN250. Condition: 48h biofilm. Genes positively regulated (1):
ROB1

RT-PCR - wt vs TF mutant (indirect evidence; PMID 29318385). Strain SC5314. Condition: Biofilm-inducing media YETS. Genes negatively regulated (1):
HWP1

RT-PCR - wt vs TF mutant (indirect evidence; PMID 30463924). Strain SC5314. Condition: Hyphal growth (YNBNP medium at 37°C) for 1h. Genes positively regulated (1):
RAS1

Microarray analysis - WT vs TF Deletion (indirect evidence; PMID 20097739). Strain BWP17. Condition: Overnight cultures were diluted to a OD600 of 0.1 in 50 ml fresh YPD plus 10% fetal bovine serum (FBS) at 37°C to an OD600 of 0.8 (hyphae inducing conditions). Transcription factor gene deletion. Genes positively regulated (81):
AAT21, AHR1, ALS1, ALS3, ARO8, ATF1, BRG1, C1_02970W_A, C1_05920W_A, C1_09210C_A, C1_09320C_A, C1_09950C_A, C1_10710C_A, C2_01750C_A, C2_02390W_A, C2_07720C_A, C2_08100W_A, C3_00830C_A, C3_01940C_A, C3_05320W_A, C3_06400C_A, HQD2, C4_02770C_A, C4_05250W_A, C5_01070C_A,
C5_03930C_A, C5_04260W_A, C5_04960W_A, C6_04420W_A, C7_00680W_A, C7_03410C_A, CAS4, CBP1, CDR1, CDR11, CFL11, CR_00060C_A, CR_01100C_A, CR_07190W_A, CSM1, DAL81, DCK1, DDR48, ECE1, EXG2, FAS1, FAS2, GAP5, GPX2, HGT1,
HGT2, HGT6, HWP1, HYR1, IFH1, IFR2, INO1, LYS143, MNN14, NDT80, OPT2, PGA34, PGA54, PHM7, PLB5, PLD1, PRP22, RBT1, RBT4, RCK2, SAP4, SAP5, SFL2, SFU1, SOD5,
SPC3, TBF1, TEC1, UME6, URA7, YHB5

Microarray analysis - WT vs TF Deletion (indirect evidence; PMID 20097739). Strain BWP17. Condition: Overnight cultures were diluted to a OD600 of 0.1 in 50 ml fresh YPD and grown at 30°C to an OD600 of 0.8. Transcription factor gene deletion. Genes positively regulated (42):
ADAEC, AHP1, ASN1, BMT6, C1_00540C_A, C1_02850W_A, C1_05220C_A, C1_05630C_A, C1_11670W_A, CWP419, VAM6, C3_05320W_A, C4_05400C_A, C5_04030W_A, C5_05340W_A, CDR1, CR_04850C_A, CR_08300C_A, CSH1, CSP2, EHT1, FCA1, GAP1, GAP6, IFR2,
MNN14, NDE1, PRP22, PYC2, ROB1, RPA190, SHA3, SNQ2, SUN41, TPS2, UCF1, URA2, URA7, UTP20, VTC3, WOR2, YHB1

Microarray analysis - WT vs TF Deletion (indirect evidence; PMID 20097739). Strain BWP17. Condition: Overnight cultures were diluted to a OD600 of 0.1 in 50 ml fresh YPD and grown at 30°C to an OD600 of 0.8. Transcription factor gene deletion. Genes negatively regulated (66):
AGA1, ARF1, AYR2, BGL2, C1_01930W_A, C1_05520W_A, C1_10580C_A, C2_02800W_A, C2_09880C_A, C3_01020W_A, C3_01260C_A, C3_01420C_A, C3_03860W_A, C3_05020W_A, C3_06750W_A, C4_00170W_A, C4_02460W_A, C4_02740W_A, C4_07010C_A, C5_01420W_A, C5_03210C_A, C6_00080C_A, C6_02490C_A, C6_03420W_A, C7_01700W_A,
C7_03460W_A, CEK1, CRG1, CRH11, CR_00310C_A, CR_02380C_A, CR_04730W_A, BIR1, CR_05200C_A, CR_05840W_A, CR_06500C_A, CYB5, DCG1, DRS1, DUR7, DUT1, ERG11, ERG25, ERG251, ERG3, ERG4, FDH1, FET31, FTR1, GST2,
GTT1, HCM1, HSP31, LEU4, MAL2, MET3, OFR1, PDK2, PGA14, PGA30, RHR2, SKN1, TEF4, XYL2, ZCF24, ZCF31

Microarray analysis - WT vs TF Deletion (indirect evidence; PMID 20097739). Strain BWP17. Condition: Overnight cultures were diluted to a OD600 of 0.1 in 50 ml fresh YPD plus 10% fetal bovine serum (FBS) at 37°C to an OD600 of 0.8 (hyphae inducing conditions). Transcription factor gene deletion. Genes negatively regulated (40):
ALD5, BMT1, BMT4, C1_06350W_A, C2_05640W_A, C2_08170W_A, C3_01130C_A, C3_02630C_A, C4_04860W_A, CAR2, CCP1, CR_01710W_A, SLP3, CTN1, CWH8, FET31, FTR1, HBR2, HHF1, HHF22, HHT2, HIS1, HSP31, HTA2, HTB1,
MET28, MNN22, MRT4, NAT2, NRG1, OFR1, PHO89, PIL1, RHD1, RHD3, RME1, SUT1, TPO3, YWP1, ZCF1

RNA-seq - wt vs TF mutant (indirect evidence; PMID 22265407). Strain SC5314. Condition: Biofilm. Genes negatively regulated (121):
ADH1, ADH5, AGP2, AMO1, AOX2, ARO10, ARR3, ATO1, C1_01620C_A, C1_01630W_A, C1_02730W_A, C1_02740C_A, C1_03870C_A, C1_05520W_A, C1_06660W_A, C1_07990C_A, C1_09770W_A, C1_10060C_A, C1_11850W_A, C1_12250C_A, C1_14190C_A, C2_00750W_A, MNN41, C2_05640W_A, C2_07440C_A,
C3_01540W_A, C3_05110W_A, C3_05450C_A, C3_07670W_A, C4_01220C_A, C4_01960C_A, C4_02210W_A, C4_02520C_A, C4_04160W_A, C4_04190C_A, C6_01450C_A, C7_00880C_A, C7_01990C_A, C7_03150W_A, CAT2, CRN1, CR_00530W_A, BIO3, CR_02340W_A, CR_02410W_A, CR_02420W_A, CR_02430C_A, CR_03480W_A, CR_05540C_A, CR_06140W_A,
CR_07080W_A, CR_07540C_A, SLP3, DUR1,2, DUR3, ECM21, EFT2, EMC9, ENO1, ERG251, FBP1, FCY24, FET31, FET99, GAC2, GDH3, GEF2, GLN1, HGT17, HGT6, HIS1, HMX1, HNM1, BIO5, HOL2,
ICL1, IDP2, IFG3, LEU4, MDH1, MEP1, MEP2, MLS1, MRV2, MRV5, MRV6, MRV8, NAG4, OLE1, OPT1, OPT2, OPT7, PCK1, PES1, PGA56, PGK1, PHO89, PMA1, PRA1, PRE1,
RFG1, RNY11, RPL4B, SFC1, SHA3, SIT1, SUT1, TDH3, TEF1, TEF2, THI13, THI4, TPO3, UCF1, UGA3, WOR2, YHB1, ZCF25, ZCF8, ZRT101, ZRT2

RNA-seq - wt vs TF mutant (indirect evidence; PMID 22265407). Strain SC5314. Condition: Biofilm. Genes positively regulated (172):
AHP1, ALS1, ALS3, ATO2, ATP18, ATP4, ATP9, BEM1, BRG1, C1_01490W_A, C1_01510W_A, PMP5, C1_02970W_A, IFD1, C1_05890W_A, C1_05950C_A, C1_06410W_A, C1_07220W_A, C1_09060C_A, C1_09320C_A, C1_10280C_A, C1_14060W_A, C2_00760C_A, C2_01750C_A, C2_02230C_A,
ERI1, C2_03110W_A, C2_07630C_A, C2_08920W_A, C2_09180W_A, C3_00360W_A, EIS1, C3_01020W_A, C3_01420C_A, C3_03210W_A, C3_04330C_A, C3_05320W_A, C4_02340W_A, C4_03370C_A, C4_05580C_A, C4_05820W_A, NUM11, C4_06420W_A, UBC13, C5_01730W_A, C5_02110W_A, C5_03710C_A, C5_03730W_A, GPX31, CMI1,
C6_03600C_A, C7_00060C_A, C7_00150W_A, C7_00630C_A, C7_03480W_A, CDR11, CDR3, CDR4, CFL2, CFL4, CMD1, COX13, COX2, COX3B, CR_00290W_A, CR_01280C_A, CR_02620C_A, CR_03600C_A, CR_05860W_A, CR_07320C_A, CR_09100C_A, CR_09140C_A, CR_09390C_A, PPP1, CSH1,
CSP37, CTR1, CYB2, DCK1, DDR48, EHT1, EIF4E, ELF1, FAA21, FAB1, FAV2, FRE7, GAL4, GAP1, GCV3, GDB1, GLY1, GNP1, GPR1, GRP2, GSP1, GTT1, HSP12, HWP1, HYR1,
IFD6, IFR2, IPT1, JEN2, KRE1, MAC1, MAL31, MCR1, MDG1, MET28, MIG1, MNN14, MSB2, NAD1, NAD2, NAD3, NAD4, NAD4L, NAD5, NAD6, NDT80, NTF2, OP4, OSH3, OSM2,
PDR16, PFY1, PGA17, PGA53, PGA54, PHO87, PHR2, PIL1, PRE8, PRN4, PST1, PTR22, RBP1, RBT1, RBT4, RDI1, RHD3, RHR2, RIB3, RIB5, RPS30, RVS161, SAC3, SAP4, SAP5,
SAP6, SCW4, SFH5, KER1, SLN1, SOD2, SOD3, SOU2, SSK1, STP4, TMA19, TPO4, TRP99, TRY6, TTR1, UGA11, UME6, VMA7, VPS11, WH11, WSC2, YNK1
